Reaction: IscS sulfur acceptor protein + IscU with bound [2Fe-2S] cluster = IscS with bound sulfur + IscU scaffold protein + [2Fe-1S] desulfurated iron-sulfur cluster
Not balanced or not checked.
Compounds:
- IscS sulfur acceptor protein (MNXM146401; biggM:iscs)
- IscU with bound [2Fe-2S] cluster (MNXM147129; biggM:iscu_2fe2s)
- IscS with bound sulfur (MNXM146402; biggM:iscssh)
- IscU scaffold protein (MNXM147128; biggM:iscu)
- [2Fe-1S] desulfurated iron-sulfur cluster (MNXM147395; biggM:2fe1s)

The same reaction in each source database:
- BiGG: 4 H+ + IscS sulfur acceptor protein + IscU with bound [2Fe-2S] cluster = [2Fe-1S] desulfurated iron-sulfur cluster + IscS with bound sulfur + IscU scaffold protein

Names: ISC [2Fe-2S] regeneration

Source identifiers: BiGG I2FE2SR
MetaNetX MNXR100766
